Cholesterol in brain disease: sometimes determinant and frequently implicated
Cholesterol in brain disease: sometimes determinant and frequently implicated. Mauricio G Martín, et al. EMBO Rep. 2014 Oct;15(10):1036-1052. PMC4253844, Figure 1

Diagram summarizing how cells ensure cholesterol homeostasis. Cells synthesize cholesterol from acetyl-CoA by a long series of enzymatic steps requiring energy and molecular oxygen. Intermediates of the pathway serve as precursors for other biologically active molecules. Highlighted enzymes are 3-hydroxy-3-methyl-glutaryl-CoA reductase (HMGCR), which is rate-limiting for the mevalonate pathway and inhibited by statins, 24-dehydrocholesterol reductase (DHCR24) and 7-dehydrocholesteol reductase (DHCR7), whose defects cause rare human diseases. Cells can take up cholesterol by receptor-mediated endocytosis of lipoproteins bearing apolipoproteins. In this pathway, Niemann-Pick Type C Protein 1 and NPC2 mediate cooperatively the exit of cholesterol out of the endosomal-lysosomal system and thereby allow for its incorporation into the intracellular pool. Defects in either protein cause the lysosomal storage disorder Niemann-Pick Type C. Overload by cholesterol is prevented by its intracellular esterification and subsequent storage in lipid droplets and by its release. Cholesterol is released either as a complex with apolipoprotein-containing lipoproteins via members of the ATP-binding cassette transporters or after conversion to oxysterols. Examplary proteins for each process are indicated. The relative contribution of each pathway to cholesterol homeostasis is probably cell type-specific. The post-lanosterol steps of cholesterol biosynthesis are divided into Bloch and Kandutsch–Russell pathways, which share enzymatic stages but produce C24 double-bond reduced cholesterol at different steps.

Automatic matches of the figure's words to Homo sapiens gene names (unchecked): HMGCR, DHCR24, DHCR7, NPC2, NPC1
